Organism: Arabidopsis thaliana
Source: AraCyc 15.0

Steps:
1. β-D-fructofuranose 6-phosphate <=> D-mannopyranose 6-phosphate (EC 5.3.1.8)
   enzyme: mannose-6-phosphate isomerase, encoded by AT3G02570.1, AT1G67070.1; evidence: computational, experimental, PMID 18755683
2. D-mannopyranose 6-phosphate => α-D-mannose 1-phosphate (EC 5.4.2.8)
   enzyme: phosphomannomutase, encoded by AT5G17530.4, AT1G70820.1; evidence: computational
   enzyme: phosphomannomutase, encoded by AT2G45790.1; activated by α-glucose 1,6-bisphosphate; Km α-D-mannose 1-phosphate 29.7 µM; evidence: computational, experimental, PMID 17217471. Note: The Arabidopsis PMM gene was able to functional complement a yeast PMM mutant. In vitro assay of its recombinant protein indicated the enzyme required a hexose bisphosphate activator, glucose-1,6-bisphosphate. The enzyme is specific for converting mannose-1-phosphate to mannose-6-phosphate. Its activity in converting glucose-1-phosphate was 10-times slower than that of mannose-1-phosphate. Over-expression of the gene in Arabidopsis only slightly increased ascorbate content.
3. H+ + α-D-mannose 1-phosphate + GTP => GDP-α-D-mannose + diphosphate (EC 2.7.7.13)
   enzyme: GDP-D-mannose pyrophosphorylase, encoded by VTC1 (AT2G39770.1); evidence: experimental, PMID 10097187
   enzyme: mannose-1-phosphate guanylyltransferase, encoded by AT1G74910.1, AT2G04650.1, AT4G30570.1, AT3G55590.1; evidence: computational
4. GDP-α-D-mannose <=> GDP-β-L-galactose (EC 5.1.3.18)
   enzyme: GDP-D-mannose-3",5"-epimerase, encoded by GME (AT5G28840.1); evidence: experimental, PMID 12954624
5. GDP-β-L-galactose + phosphate => H+ + GDP + β-L-galactose 1-phosphate (EC 2.7.7.69)
   enzyme: GDP-L-galactose phosphorylase, encoded by VTC2 (AT4G26850.1); Km phosphate 252 µM, GDP-β-L-galactose 250 µM; evidence: experimental, PMID 17877701, 17462988. Note: Using in vitro assay with recombinant proteins, two independent studies[PMID 17462988, 17877701] have demonstrated that VTC2 catalyzes the conversion of GDP-L-galactose to galactose-1-phosphate, with inorganic phosphate as the co-substrate and GDP the co-product.   Besides GDP-L-galactose, GDP-D-glucose is an equally good substrate[PMID 17462988]. Whereas, many other NDP-sugars were not accepted by the enzyme[PMID 17462988, 17877701].   Note that the Km for GDP-L-galactose was determined differently in the two studies, 10 uM in [PMID 17462988].
   enzyme: GDP-L-galactose phosphorylase, encoded by VTC5 (AT5G55120.1); Km phosphate 130 µM, GDP-β-L-galactose 670 µM; evidence: experimental, PMID 17877701. Note: Like VTC2, in vitro assay with recombinant proteins have demonstrated that VTC5 catalyzes the conversion of GDP-L-galactose to galactose-1-phosphate, with inorganic phosphate as the co-substrate and GDP the co-product.
6. β-L-galactose 1-phosphate + H2O => L-galactopyranose + phosphate (EC 3.1.3.93)
   enzyme: L-galactose-1-phosphate phosphatase, encoded by VTC4 (AT3G02870.1); activated by Mg2+; Km β-L-galactose 1-phosphate 44 µM; evidence: experimental, PMID 15550539, 16595667
   enzyme: L-galactose-1-phosphate phosphatase, encoded by HISN7 (AT4G39120.1); located in chloroplast; evidence: experimental, PMID 19339506
   enzyme: L-galactose-1-phosphate phosphatase, encoded by AT4G39120.2; evidence: computational
7. L-galactopyranose + NAD+ => H+ + L-galactono-1,4-lactone + NADH (EC 1.1.1.316)
   enzyme: L-galactose dehydrogenase, gene not recorded; evidence: experimental, PMID 11337405. Note: The Arabidopsis enzyme is NAD-dependent. The Km for L-galactose is 0.08-0.3 mM.
   enzyme: L-galactose dehydrogenase, encoded by AT4G33670.1; evidence: experimental, PMID 12047629. Note: The identity of the gene was confirmed by heterologous expression in E. coli followed by enzyme assay. The in-vitro assay indicated that NAD+ is the preferred cofactor. No enzyme activity could be detected with either D-galactose, D-glucose, D-mannose or D-arabinose. Southern blot analysis indicated the Arabidopsis genome has a single copy of L-galactose dehydrogenase.   Antisense suppression of the gene in Arabidopsis reduced leaf ascorbate concentration.
8. 2 oxidized c-type cytochrome + L-galactono-1,4-lactone => L-ascorbate + 2 reduced c-type cytochrome + 3 H+ (EC 1.3.2.3)
   enzyme: L-galactono-1,4-lactone dehydrogenase, encoded by AT3G47930.1; cofactors: FAD; Km L-galactono-1,4-lactone 170 µM, an oxidized cytochrome c 34 µM; evidence: experimental, PMID 18190525. Note: The Arabidopsis galactono-1,4-lactone dehydrogenase is a flavoprotein with a non-covalently bound FAD cofactor. In an in vitro assay, the enzyme was shown reacted with both L-galactono-1,4-lactone and L-gulono-1,4-lactone, and in both cases generated the product L-ascorbate. The enzyme was inhibited by the substrate L-galactono-1,4-lactone at concentrations above 2 mm (Ki = 16.4 mm). No substrate inhibition was found with the alternative substrate l-gulono-1,4-lactone at concentrations up to 100 mm.

Genes (18): MEE31, DIN9, AT5G17530, PMM, AT1G70820, CYT1, AT1G74910, AT2G04650, AT4G30570, AT3G55590, GME, VTC2, VTC5, VTC4, IMPL2, AT4G33670, GLDH, AT2G25870

Pathway name: L-ascorbate biosynthesis I (L-galactose pathway)

Identifier: PWY-882
Synonyms: L-ascorbic acid biosynthesis I; vitamin C biosynthesis; ascorbic acid biosynthesis; L-ascorbate biosynthesis; Smirnoff-Wheeler pathway
Pathway class: Ascorbate Biosynthesis
Evidence: experimental
References: PMID 11337405, 9620799, 10517845, 12954627, 17485667, 17950389, 18824398, 17462988, 17877701, 16413588

Summary:
Ascorbate (vitamin C) is an important antioxidant and an enzyme cofactor. Higher plants and higher animals (but not humans) can synthesize ascorbate. Plants provide the major dietary vitamin C source for humans. The plant ascorbate biosynthesis pathways have only been recently proposed. They differ from what was found in mammals. 

About the different routes of ascorbate biosynthesis in plants:

The existence of alternative routes in plants and the contribution of each route to ascorbate biosynthesis in vivo have been under debate. Wheeler et al originally proposed a so called linear L-galactose pathway (depicted here) that will require PMI (phosphomannose isomerase), PMM (phosphomannomutase) and VTC1 (GDP-D-mannose pyrophosphorylase) among the others [PMID 9620799]. The failure of detecting PMI activity in many plants in the past has prompted the search for alternative routes and the subsequent proposal of the L-gulose pathway (see L-ascorbate biosynthesis II (L-gulose pathway)) [PMID 12954627], VTC2 cycle (see VTC2 cycle) [PMID 17485667], and extended VTC2 cycle (see extended VTC2 cycle) [PMID 17950389]. However, the recent detection of PMI activity in Arabidopsis, the lower ascorbate contents observed in a PMI silencing line of tobacco, and conversely the higher ascorbate contents obtained in a PMI over-expressing line, and the lower ascorbate levels in the Arabidopsis VTC1 mutants all argue in favor of the linear L-galactose pathway (reviewed in [PMID 18824398]). 

Another controversial is on VTC2/VTC5. Two activities of VTC2 have been reported, GDP-L-galactose phosphorylase and GDP-L-galactose: hexose-1-P guanylyltransferase. One study suggested the major activity of VTC2 being the guanylyltransferase activity [PMID 17485667], whereas another study suggested phosphorylase being the major activity of VTC2 [PMID 17462988]. The guanylyltransferase activity is critical for the VTC2 cycle and the extended VTC2 cycle. Nonetheless, both activities lead to the formation of L-galactose-1-P, an intermediate in the L-galactose pathway. Arabidopsis double mutants of VTC2/VTC5 are seedling lethal, which can be rescued by supplementation with L-galactose [PMID 17877701]. It demonstrates that the L-galactose pathway is a critical source of ascorbate, at least in Arabidopsis. 

The extended VTC2 cycle, includes an extra yet unidentified enzyme in comparison with the VTC2 cycle. The putative GDP-D-mannose 2"-epimerase catalyzes the reversible conversion of GDP-D-glucose to GDP-D-mannose. GDP-D-glucose, that can be formed by VTC2, strongly inhibits the GDP-D-mannose 3",5"-epimerase, another enzyme in the VTC2 cycle. Thus, the conversion of the "toxic" GDP-D-glucose by the extended VTC2 cycle puts the pathway in favor over the original VTC2 cycle (reviewed in [PMID 17950389]). In addition, the extended VTC2 cycle can make direct use of D-glucose-1-P which is derived from photosynthesis. 

The intermediate GDP-sugars in ascorbate biosynthesis are also substrates for cell wall polysaccharides and protein glycosylation. 

Regulation of ascorbate biosynthesis:

Ascorabte biosynthesis is regulated at multiple levels (reviewed in [PMID 18824398]). Jasmonates, which have been shown to increase ascorbate levels in Arabidopsis, were found to induce expression of several genes in the ascorbate biosynthesis pathway, including VTC1, GME (GDP-D-mannose 3",5"-epimerase), and VTC2/VTC5. In addition, VTC2/VTC5, VTC4 (L-galactose-1-P phosphatase), and L-galactono-1,4-lactone dehydrogenase which catalyzes the last step of the L-galactose pathway, were shown regulated by light. The enzyme activity of GME was found under feedback inhibition. Feedback inhibition of VTC2, not at the enzyme activity level, were indicated at the transcriptional level. Experiments with Arabidopsis cell suspension culture indicate that the rate limiting step in ascorbate biosynthesis occurs between D-mannose and L-galactose [PMID 10517845, 16413588]. GME possibly catalyzes the rate limiting step in this pathway [PMID 16413588].
